# Centriolar satellite;Cytokinetic bridge
Organism: Homo sapiens
Source: HPA subcellular, additional location

Members (2):
- PLEKHA4, VLDLR